NAD(+) biosynthesis in Escherichia coli (strain SE11)

Class: Cofactor biosynthesis

Sub-pathway: nicotinate D-ribonucleotide from nicotinate
Step 1 of 1: Nicotinate phosphoribosyltransferase, gene pncB (ECSE_0991), UniProt B6I904, EC 6.3.4.21
  5-phospho-alpha-D-ribose 1-diphosphate + nicotinate + ATP + H2O = nicotinate beta-D-ribonucleotide + ADP + phosphate + diphosphate [RHEA:36163]
  Function: Catalyzes the synthesis of beta-nicotinate D-ribonucleotide from nicotinate and 5-phospho-D-ribose 1-phosphate at the expense of ATP.
  Evidence for the pathway: by sequence model

Sub-pathway: deamido-NAD(+) from nicotinate D-ribonucleotide
Step 1 of 1: Probable nicotinate-nucleotide adenylyltransferase, gene nadD (ECSE_0708), UniProt B6I150, EC 2.7.7.18
  nicotinate beta-D-ribonucleotide + ATP + H(+) = deamido-NAD(+) + diphosphate [RHEA:22860]
  Function: Catalyzes the reversible adenylation of nicotinate mononucleotide (NaMN) to nicotinic acid adenine dinucleotide (NaAD).
  Evidence for the pathway: by sequence model

Sub-pathway: NAD(+) from deamido-NAD(+) (ammonia route)
Step 1 of 1: NH(3)-dependent NAD(+) synthetase, gene nadE (ECSE_1910), UniProt B6IBG0, EC 6.3.1.5
  deamido-NAD(+) + NH4(+) + ATP = AMP + diphosphate + NAD(+) + H(+) [RHEA:21188]
  Function: Catalyzes the ATP-dependent amidation of deamido-NAD to form NAD. Uses ammonia as a nitrogen source.
  Evidence for the pathway: by sequence model

Sub-pathway: quinolinate from iminoaspartate
Step 1 of 1: Quinolinate synthase, gene nadA (ECSE_0803), UniProt B6I7Q4, EC 2.5.1.72
  iminosuccinate + dihydroxyacetone phosphate => quinolinate + phosphate + 2 H2O + H(+) [RHEA:25888]
  Cofactors: [4Fe-4S] cluster
  Location: Cytoplasm
  Function: Catalyzes the condensation of iminoaspartate with dihydroxyacetone phosphate to form quinolinate.
  Evidence for the pathway: by sequence model
